Organism: Pseudomonadaceae
Source: RegPrecise 3
Regulator type: Transcription factor
Regulation mode: repressor
Genomes: Pseudomonas putida KT2440 (8 genes); Pseudomonas aeruginosa PAO1 (13 genes); Pseudomonas fluorescens Pf-5 (13 genes); Pseudomonas syringae pv. tomato str. DC3000 (12 genes); Pseudomonas entomophila L48 (9 genes); Pseudomonas mendocina ymp (6 genes)
Most common sites: ATGCTTGTACATACAAGTAA, TTATTTGTATATACATATAC, GTATATGTATATACAAATAA, TTGATTGCATATGCTTGTAT, TAACTTGTATATACATATAC, GTATATGTATATACAAGTTA

Regulated gene orthologs, most conserved first:
- hutD (Conserved hypothetical protein related to histidine degradation): 6 of 6 genomes (PP5034, PA5104, PFL_0400, PSPTO5173, PSEEN5098, Pmen_4074)
- hutU (Urocanate hydratase (EC 4.2.1.49)): 6 of 6 genomes (PP5033, PA5100, PFL_0401, PSPTO5270, PSEEN5097, Pmen_4070)
- hutH (Histidine ammonia-lyase (EC 4.3.1.3)): 6 of 6 genomes (PP5032, PA5098, PFL_0407, PSPTO5275, PSEEN5096, Pmen_4069)
- hutI (Imidazolonepropionase (EC 3.5.2.7)): 6 of 6 genomes (PP5030, PA5092, PFL_0409, PSPTO5277, PSEEN5094, Pmen_4073)
- hutC (Histidine utilization repressor, GntR family): 5 of 6 genomes (PP5035, PA5105, PFL_0399, PSPTO5172, PSEEN5099)
- hutF (Formiminoglutamic iminohydrolase (EC 3.5.3.13)): 5 of 6 genomes (PP5036, PA5106, PFL_0398, PSPTO5171, PSEEN5100)
- hisT (Histidine transport protein (permease)): 5 of 6 genomes (PP5031, PA5097, PFL_0408, PSPTO5276, PSEEN5095)
- hutG (N-formylglutamate deformylase (EC 3.5.1.68)): 5 of 6 genomes (PP5029, PA5091, PFL_0410, PSPTO5278, PSEEN5093)
- COG1457 (CodB) (Permease, cytosine/purines, uracil, thiamine, allantoin family protein): 3 of 6 genomes (PA5099, PFL_0402, PSEEN3026)
- hutX (Histidine ABC transporter, histidine-binding protein (TC 3.A.1)): 3 of 6 genomes (PA5096, PFL_0403, PSPTO5271)
- hutW (Histidine ABC transporter, permease protein (TC 3.A.1)): 3 of 6 genomes (PA5095, PFL_0404, PSPTO5272)
- hutV (Histidine ABC transporter, ATP-binding protein): 3 of 6 genomes (PA5094, PFL_0405, PSPTO5273)
- hutH2 (Histidine ammonia-lyase (EC 4.3.1.3)): 3 of 6 genomes (PA5093, PFL_0406, PSPTO5274)
- hutG2 (Formiminoglutamase (EC 3.5.3.8)): 1 of 6 genomes (Pmen_4072)
- COG3314 (Predicted histidine uptake transporter): 1 of 6 genomes (Pmen_4071)

Regulog: HutC - Pseudomonadaceae
Biological process: Histidine utilization
Effector: cis-Urocanic acid
Regulator family: GntR/Others
